MNXR202693: reaction in the MetaNetX namespace

Reaction: (9Z)-octadecenoyl-CoA + 1-(9Z,12Z-octadecadienoyl)-sn-glycerol = 1-(9Z-octadecenoyl)-3-(9Z,12Z-octadecadienoyl)-glycerol + CoA
Mass and charge balanced.
Compounds:
- (9Z)-octadecenoyl-CoA (MNXM1364155; chebi:57387), C39H64N7O17P3S, charge -4, SMILES CCCCCCCC/C=C\CCCCCCCC(=O)SCCNC(=O)CCNC(=O)[C@H](O)C(C)(C)COP(=O)([O-])OP(=O)([O-])OC[C@H]1O[C@@H](N2C=NC3=C2N=CN=C3N)[C@H](O)[C@@H]1OP(=O)([O-])[O-]
- 1-(9Z,12Z-octadecadienoyl)-sn-glycerol (MNXM62046; chebi:75561), C21H38O4, charge 0, SMILES CCCCC/C=C\C/C=C\CCCCCCCC(=O)OC[C@@H](O)CO
- 1-(9Z-octadecenoyl)-3-(9Z,12Z-octadecadienoyl)-glycerol (MNXM449795; chebi:133484), C39H70O5, charge 0, SMILES CCCCC/C=C\C/C=C\CCCCCCCC(=O)OCC(O)COC(=O)CCCCCCC/C=C\CCCCCCCC
- CoA (MNXM727276; chebi:57287), C21H32N7O16P3S, charge -4, SMILES CC(C)(COP(=O)([O-])OP(=O)([O-])OC[C@H]1O[C@@H](N2C=NC3=C2N=CN=C3N)[C@H](O)[C@@H]1OP(=O)([O-])[O-])[C@@H](O)C(=O)NCCC(=O)NCCS

The same reaction in each source database:
- Rhea 77591: 1-(9Z,12Z-octadecadienoyl)-glycerol + (9Z)-octadecenoyl-CoA = 1-(9Z-octadecenoyl)-3-(9Z,12Z-octadecadienoyl)-glycerol + CoA
